Medrysone Predicted Metabolism Pathway (PW176483)

Organism: Homo sapiens
Category: Metabolic

Proteins:
Cytochrome P450 1A2 (CYP1A2, P05177); Cytochrome P450 3A4 (CYP3A4, P08684)

Compounds and other labels in the diagram:
Liver; Medrysone

Summary:
Metabolites of Medrysone are predicted with biotransformer.

References:
PMID 35536252